superpathway of geranylgeranyldiphosphate biosynthesis I (via mevalonate)

Organism: Homo sapiens
Source: HumanCyc (Pathway Commons 12) PWY-5910

Steps in order:

Reaction 1: 2 acetyl-CoA ↔ acetoacetyl-CoA + coenzyme A
Reaction: 2 acetyl-CoA <=> coenzyme A + acetoacetyl-CoA
Compartment: cytosol
Enzyme or catalyst: 3-ketoacyl-CoA thiolase, peroxisomal (ACAA1) [peroxisome] | cytosolic acetyl-CoA acetyltransferase | mitochondrial acetyl-CoA acetyltransferase; activated by Na+; activated by K+ | trifunctional enzyme beta subunit, mitochondrial precursor (HADHB) [mitochondrion] (EC 2.3.1.9)
Where:
  cytosolic acetyl-CoA acetyltransferase = complex of 4 acetyl-CoA acetyltransferase (ACAT2)
  mitochondrial acetyl-CoA acetyltransferase = complex of 4 acetyl-CoA acetyltransferase monomer (ACAT1)
References, PMID: 15733928, 17371050
Leads to: step 2

Reaction 2: acetoacetyl-CoA + acetyl-CoA + H2O → (S)-3-hydroxy-3-methylglutaryl-CoA + coenzyme A + H+
Reaction: H2O + acetyl-CoA + acetoacetyl-CoA => coenzyme A + H+ + (S)-3-hydroxy-3-methylglutaryl-CoA
Compartment: cytosol
Enzyme or catalyst: hydroxymethylglutaryl-CoA synthase | mitochondrial hydroxymethylglutaryl-CoA synthase (HMGCS2) [mitochondrial matrix] (EC 2.3.3.10)
Where:
  (S)-3-hydroxy-3-methylglutaryl-CoA = (3S)-3-hydroxy-3-methylglutaryl-CoA
  hydroxymethylglutaryl-CoA synthase = complex of 2 cytoplasmic hydroxymethylglutaryl-CoA synthase (HMGCS1)
References, PMID: 7913309, 7893153
Leads to: step 3

Reaction 3: (S)-3-hydroxy-3-methylglutaryl-CoA + 2 NADPH + 2 H+ → (R)-mevalonate + coenzyme A + 2 NADP+
Reaction: 2 NADPH + 2 H+ + (S)-3-hydroxy-3-methylglutaryl-CoA => 2 NADP+ + coenzyme A + (R)-mevalonate
Compartment: cytosol
Enzyme or catalyst: 3-hydroxy-3-methylglutaryl-coenzyme A reductase; inhibited by simvastatin acid; inhibited by cholesterol (EC 1.1.1.34)
Where:
  3-hydroxy-3-methylglutaryl-coenzyme A reductase = complex of 2 3-hydroxy-3-methylglutaryl-coenzyme A reductase monomer (HMGCR)
  simvastatin acid = mevinolinate
References, PMID: 10698924
Leads to: step 4

Reaction 4: (R)-mevalonate + ATP → mevalonate-5-phosphate + ADP + H+
Reaction: ATP + (R)-mevalonate => ADP + H+ + mevalonate-5-phosphate
Compartment: cytosol
Enzyme or catalyst: mevalonate kinase; inhibited by geranyl diphosphate; activated by (2E,6E)-farnesyl diphosphate (EC 2.7.1.36)
Where:
  mevalonate kinase = complex of 2 mevalonate kinase monomer (MVK)
References, PMID: 9325256
Leads to: step 5

Reaction 5: mevalonate-5-phosphate + ATP ↔ mevalonate-diphosphate + ADP
Reaction: ATP + mevalonate-5-phosphate <=> mevalonate-diphosphate + ADP
Compartment: cytosol
Enzyme or catalyst: PMKASE (PMVK) [peroxisomal matrix] (EC 2.7.4.2)
References, PMID: 17902708, 16519518
Leads to: step 6

Reaction 6: mevalonate-diphosphate + ATP → isopentenyl diphosphate + CO2 + ADP + phosphate
Reaction: mevalonate-diphosphate + ATP => phosphate + isopentenyl diphosphate + ADP + CO2
Compartment: cytosol
Enzyme or catalyst: diphosphomevalonate decarboxylase; inhibited by diphosphoglycolyl proline (EC 4.1.1.33)
Where:
  diphosphomevalonate decarboxylase = complex of 2 diphosphomevalonate decarboxylase (MVD)
References, PMID: 8626466, 18823933
Leads to: step 7

Reaction 7: isopentenyl diphosphate ↔ dimethylallyl diphosphate
Reaction: isopentenyl diphosphate => dimethylallyl diphosphate
Compartment: cytosol
Enzyme or catalyst: isopentenyl-diphosphate delta-isomerase 1 (IDI1) [peroxisome]; activated by Mg2+ | isopentenyl-diphosphate delta-isomerase 2 (IDI2) [peroxisome] (EC 5.3.3.2)
References, PMID: 8806705, 17202134
Leads to: step 8

Reaction 8: dimethylallyl diphosphate + isopentenyl diphosphate → geranyl diphosphate + diphosphate
Reaction: isopentenyl diphosphate + dimethylallyl diphosphate => diphosphate + geranyl diphosphate
Compartment: cytosol
Enzyme or catalyst: geranylgeranyl diphosphate synthase | E-farnesyl diphosphate synthase with cofactor Mg2+ | farnesyl pyrophosphate synthetase FPP synthetase FPS farnesyl diphosphate synthetase (HS17470-MONOMER) (EC 2.5.1.1)
Where:
  geranylgeranyl diphosphate synthase = complex of 8 geranylgeranyl diphosphate synthetase monomer (GGPS1)
  E-farnesyl diphosphate synthase = complex of 2 farnesyl pyrophosphate synthetase monomer (FDPS)
References, PMID: 16698791, 7295734
Leads to: step 9

Reaction 9: geranyl diphosphate + isopentenyl diphosphate → (2E,6E)-farnesyl diphosphate + diphosphate
Reaction: isopentenyl diphosphate + geranyl diphosphate => diphosphate + (2E,6E)-farnesyl diphosphate
Compartment: cytosol
Enzyme or catalyst: E-farnesyl diphosphate synthase with cofactor Mg2+ | geranylgeranyl diphosphate synthase | farnesyl pyrophosphate synthetase FPP synthetase FPS farnesyl diphosphate synthetase (HS17470-MONOMER) (EC 2.5.1.10)
References, PMID: 7295734, 16698791
Leads to: step 10

Reaction 10: isopentenyl diphosphate + (2E,6E)-farnesyl diphosphate → all-trans-geranyl-geranyl diphosphate + diphosphate
Reaction: isopentenyl diphosphate + (2E,6E)-farnesyl diphosphate => diphosphate + all-trans-geranyl-geranyl diphosphate
Compartment: cytosol
Enzyme or catalyst: geranylgeranyl diphosphate synthase | geranylgeranyl diphosphate synthetase monomer (GGPS1) (EC 2.5.1.29)
Geranylgeranyl diphosphate synthase 1; involved in C20-prenylated protein synthesis. Summary: Geranylgeranyl diphosphate (GGPP) synthase (GGPS) catalyzes the synthesis of GGPP, an important molecule responsible for the C20-prenylation of protein and for the regulation of a nuclear hormone receptor.[supplied by OMIM] (PMID 11125071)
References, PMID: 16698791, 10026212, 9741684, 10101267

Members (15): ACAA1, ACAT1, ACAT2, FDPS, GGPS1, HADHB, HMGCR, HMGCS1, HMGCS2, HS17470-MONOMER, IDI1, IDI2, MVD, MVK, PMVK